MetaCyc pathway class: Nicotine Degradation

ModelSEED biochemistry holds 66 reactions in this class.

Broader classes: Degradation/Utilization/Assimilation-Other; Degradation/Utilization/Assimilation

Pathways whose reactions all fall in this class (6):
- 4-aminobutanoate degradation II (2 reactions)
- nicotine degradation I (pyridine pathway) (20 reactions)
- nicotine degradation II (pyrrolidine pathway) (12 reactions)
- nicotine degradation III (VPP pathway) (11 reactions)
- nicotine degradation IV (22 reactions)
- nicotine degradation V (24 reactions)